Organism: Homo sapiens

Regulation collected from pathway and interaction resources:
- NEK1 (Serine/threonine-protein kinase Nek1) acts on [this gene product] [HPRD, InnateDB, PhosphoPoint, SPIKE; PMID 14690447, 17145710]
- ATM (Serine-protein kinase ATM) acts on [this gene product] [SPIKE; PMID 17525332]
- Signalling regulators without a cited paper, each activates [this gene product]: RAD21+SMC1A+SMC3+STAG1+STAG2 [KEGG-MEDICUS]
- CDX2 (Homeobox protein CDX-2) induces transcription of [this gene product] [ExTRI, NTNU.Curated; PMID 22240898]
- hsa-miR-200a-3p targets the mRNA of [this gene product] [miRTarBase; PMID 23708087]
- hsa-miR-200c targets the mRNA of [this gene product] [miRTarBase; PMID 23708087]
- Small molecules without a cited paper, each acts on [this gene product]: 135565082, 23725625, 3385, 5394 [CancerDrugsDB]
- Binding partners, no direction known: CCSER2 [HPRD, SPIKE; PMID 16169070, 17145710]; CEP126 [HPRD, SPIKE; PMID 16169070, 17145710]; DAXX [BioGRID, HINT, HPRD, IntAct; PMID 15252119, 27029610, 12953102, 14990586, 22102817, 24651726, 26496610, 28875283, 28875424, 29084956, 33961781]; EZH2 [HINT, HPRD, Lit-BM-17; PMID 25417162, 9499421]; H3-3B [HINT, Lit-BM-17; PMID 20211137, 21666679, 25538301, 33961781, 20110566, 20504901, 20651253, 24530302]; H3C13 [HINT, Lit-BM-17; PMID 21666677, 21666679]; H3C3 [BioGRID, HINT; PMID 21421568, 21666677]; LUC7L2 [HPRD, SPIKE; PMID 16169070]; PTN [HPRD, SPIKE; PMID 16169070, 16713569]; PTPN4 [HPRD, SPIKE; PMID 16169070]; RAD51 [BioGRID, HINT, HPRD, Lit-BM-17; PMID 12205100, 15466868, 23801766, 10851248, 16990250, 19671661, 28976962, 32876692, 9321665]

Intercellular roles and location: intracellular
NetPath pathways: Thymic stromal lymphopoietin (TSLP)

Target: ATRX
Identifier: P46100
Protein name: Chromatin remodeler ATRX